Pathway figure: Examples of KEGG pathway of phenylpropanoid found for transcripts associated with metabolic pathways
Paper: Transcriptional responses of wheat roots inoculated with Arthrobacter nitroguajacolicus to salt stress. Maryam Safdarian, et al. Sci Rep. 2019;9:1792. PMC6370872, F8
Automatic matches of the figure's words to Homo sapiens gene names (unchecked): NR4A1, FSHB, CGA

Caption: Examples of KEGG pathway of phenylpropanoid found for transcripts associated with metabolic pathways. Each box shows enzymes involved in each section of the pathway. Genes highlighted in red were differential experssion.
